Equation: vancomycin aglycone + UDP-alpha-D-glucose = devancoaminyl-vancomycin + UDP
Left side:
- vancomycin aglycone [vancomycin aglycone(1−)]: CHEBI:77981; formula C53H51Cl2N8O17, charge -1; SMILES C[NH2+][C@H](CC(C)C)C(=O)N[C@H]1C(=O)N[C@@H](CC(N)=O)C(=O)N[C@H]2C(=O)N[C@H]3C(=O)N[C@H](C(=O)N[C@H](C(=O)[O-])c4cc(O)cc(O)c4-c4cc3ccc4O)[C@H](O)c3ccc(c(Cl)c3)Oc3cc2cc(c3[O-])Oc2ccc(cc2Cl)[C@H]1O
- UDP-alpha-D-glucose [UDP-α-D-glucose(2−)]: CHEBI:58885; formula C15H22N2O17P2, charge -2; SMILES O=c1ccn([C@@H]2O[C@H](COP(=O)([O-])OP(=O)([O-])O[C@H]3O[C@H](CO)[C@@H](O)[C@H](O)[C@H]3O)[C@@H](O)[C@H]2O)c(=O)[nH]1
Right side:
- devancoaminyl-vancomycin [devancoaminyl vancomycin zwitterion]: CHEBI:75953; formula C59H62Cl2N8O22, charge 0; SMILES C[NH2+][C@H](CC(C)C)C(=O)N[C@H]1C(=O)N[C@@H](CC(N)=O)C(=O)N[C@H]2C(=O)N[C@H]3C(=O)N[C@H](C(=O)N[C@H](C(=O)[O-])c4cc(O)cc(O)c4-c4cc3ccc4O)[C@H](O)c3ccc(c(Cl)c3)Oc3cc2cc(c3O[C@@H]2O[C@H](CO)[C@@H](O)[C@H](O)[C@H]2O)Oc2ccc(cc2Cl)[C@H]1O
- UDP [UDP(3−)]: CHEBI:58223; formula C9H11N2O12P2, charge -3; SMILES O=c1ccn([C@@H]2O[C@H](COP(=O)([O-])OP(=O)([O-])[O-])[C@@H](O)[C@H]2O)c(=O)[nH]1
Reaction SMILES (left to right): C[NH2+][C@H](CC(C)C)C(=O)N[C@H]1C(=O)N[C@@H](CC(N)=O)C(=O)N[C@H]2C(=O)N[C@H]3C(=O)N[C@H](C(=O)N[C@H](C(=O)[O-])C4=CC(O)=CC(O)=C4C4=C(O)C=CC3=C4)[C@H](O)C3=CC(Cl)=C(C=C3)OC3=C\C2=C\C(=C/3[O-])OC2=CC=C(C=C2Cl)[C@H]1O.O=C1C=CN([C@@H]2O[C@H](COP(=O)([O-])OP(=O)([O-])O[C@H]3O[C@H](CO)[C@@H](O)[C@H](O)[C@H]3O)[C@@H](O)[C@H]2O)C(=O)N1>>C[NH2+][C@H](CC(C)C)C(=O)N[C@H]1C(=O)N[C@@H](CC(N)=O)C(=O)N[C@H]2C(=O)N[C@H]3C(=O)N[C@H](C(=O)N[C@H](C(=O)[O-])C4=CC(O)=CC(O)=C4C4=C(O)C=CC3=C4)[C@H](O)C3=CC(Cl)=C(C=C3)OC3=C\C2=C\C(=C/3O[C@@H]2O[C@H](CO)[C@@H](O)[C@H](O)[C@H]2O)OC2=CC=C(C=C2Cl)[C@H]1O.O=C1C=CN([C@@H]2O[C@H](COP(=O)([O-])OP(=O)([O-])[O-])[C@@H](O)[C@H]2O)C(=O)N1
Status: approved, chemically balanced.

Enzymes curated in Swiss-Prot (1 proteins, 1 organisms):
- Amycolatopsis orientalis (Nocardia orientalis): gtfB (P96559; experimental; PMID:11470430)

Literature: PMID:11470430, PMID:11294642

Enzyme classification: EC 2.4.1.310, vancomycin aglycone glucosyltransferase
Cross-references: KEGG R10594; MetaCyc RXN-14837
Rhea entry RHEA:38587.
